Organism: Plasmodium falciparum 3D7
Source: Malaria Parasite Metabolic Pathways (MPMP)

Proteins in the map:
- BIP: PF3D7_0917900 (PfHsp70-2)
- Cyclophilin (EC 5.2.1.8): PF3D7_0322000 (peptidyl-prolyl cis-trans isomerase); PF3D7_1115600 (peptidyl-prolyl cis-trans isomerase)
- grp170: PF3D7_1344200 (PfHsp70-y)
- heat shock protein 40, type ii: PF3D7_1108700
- Heat shock protein 86: PF3D7_0708400 (heat shock protein 90)
- Hsp40: PF3D7_0629200 (DnaJ protein, putative)
- Hsp70: PF3D7_0818900 (PfHsp70-1); PF3D7_0831700 (PfHsp70-x); PF3D7_1134000 (PfHsp70-3); PF3D7_1344200 (PfHsp70-y)
- PMV (EC 3.4.23.-): PF3D7_1323500 (PEXEL protease plasmepsin V)
- Protein disulfide isomerase (EC 5.3.4.1): PF3D7_0827900 (protein disulfide isomerase); PF3D7_0919400 (protein disulfide-isomerase pdi-trans); PF3D7_1127500 (protein disulfide isomerase, putative); PF3D7_1134100 (protein disulfide isomerase, putative); PF3D7_1472600 (protein disulfide-isomerase)
- RAMP4/SERP1: PF3D7_0219400 (ribosome associated membrane protein RAMP4, putative)
- Sec61: PF3D7_0210000 (secretory complex protein 61 gamma subunit); PF3D7_0821800 (protein transport protein SEC61 subunit beta); PF3D7_1346100 (protein transport protein SEC61 subunit alpha)
- Sec62: PF3D7_1438100 (secretory complex protein 62)
- Sec63: PF3D7_1318800 (translocation protein SEC63)
- Signal peptidase (EC 3.4.21.89): PF3D7_0320700 (signal peptidase complex subunit SPC2, putative); PF3D7_0904400 (signal peptidase complex subunit 3, putative); PF3D7_1331300 (signal peptidase complex catalytic subunit SEC11); PF3D7_1457000 (signal peptide peptidase)
- signal peptidase (EC 3.4.21.89): PF3D7_1320400 (type I signal peptidase)
- signal peptidase complex subunit spc1, putative (EC 3.4.21.89): PF3D7_1433600
- Spc25: PF3D7_1345900 (kinetochore protein SPC25, putative)
- thioredoxin-like associated protein 2, putative TLAP2: PF3D7_1034300 (thioredoxin-like associated protein 2, putative)

The pathway described above is: Posttranslational translocation in eukaryotes

Category: Genetic Information Processing > Translation
